Caption: Upregulation of the metabolic pathway glycan biosynthesis and metabolism by physical exercise. The image shows the Kyoto Encyclopedia of Genes and Genomes (KEGG) pathway in which 61 upregulated genes were associated using the DAVID Bioinformatics Resources 6.8 platform (Laboratory of Human Retrovirology and Immunoinformatics, Frederick, Maryland, USA).
Paper: Positive transcriptional response on inflammation and joint remodelling influenced by physical exercise in proteoglycan-induced arthritis: An animal study. Susana A. González-Chávez, et al. Bone Joint Res. 2020 Jan;9(1):36-48. PMC7229339, F3
Pathway figure: Upregulation of the metabolic pathway glycan biosynthesis and metabolism by physical exercise
